KdgR regulon
Salmonella typhimurium LT2, RegPrecise 3

Biological process: Pectin and polygalacturonate utlization
Effector: 2-keto-3-deoxygluconate
Regulator family: IclR
Regulator locus tag: STM1842
Regulog: KdgR - Enterobacteriales
Regulator type: Transcription factor
Regulation mode: repressor (activator)
Size: 15 genes in 12 operons
Method: comparative genomics reconstruction; positions are relative to the first gene's start codon

Regulated operons:
Operon kdgK
  Site: TAATGGACCGATGTTTTAATA at -85 (score 4.9)
  kdgK (STM3612): 2-dehydro-3-deoxygluconate kinase (EC 2.7.1.45)
Operon yeeO
  Site: TATTGAAATGTGGTTTCAACT at -7 (score 5)
  yeeO (STM2013): predicted multidrug efflux system, MATE family
Operon ppsA
  Site: AATGAAAAGTGTGTTTCATTT at -226 (score 4.9)
  ppsA (STM1349): Phosphoenolpyruvate synthase (EC 2.7.9.2)
Operon kduI-kduD
  Sites: AAATGAAACGTTGTTTTATTT at -123 (score 6.2); AATCAAAACAGTGTTTTGATT at -58 (score 5.3)
  kduI (STM3018): 4-deoxy-L-threo-5-hexosulose-uronate ketol-isomerase (EC 5.3.1.17)
  kduD (STM3017): 2-deoxy-D-gluconate 3-dehydrogenase (EC 1.1.1.125)
Operon yjgK
  Site: AAATAAAACGCTGTTTTAACT at -32 (score 5.7)
  yjgK (STM4468): cytoplasmic protein involved in polygalacturonate utilization
Operon yjcB
  Site: AATAGAAACAATGTTTCATTC at -120 (score 5.4)
  yjcB (STM4263): putative inner membrane protein
Operon kdgX
  Site: AAATAAAACATTATTTTAATT at -34 (score 5.8)
  kdgX (STM4395): predicted 2-keto-3-deoxygluconate permease
Operon pykF
  Site: TTTTGAAACAGGGTTTTCATT at -286 (score 4.7)
  pykF (STM1378): Pyruvate kinase (EC 2.7.1.40)
Operon tpfX
  Site: TTATGAAACATTGTTTCAGAT at -231 (score 5.4)
  tpfX (STM1931): ThiJ/PfpI-family hypothetical protein
Operon ppsR
  Site: AAATGAAACACACTTTTCATT at -131 (score 4.9)
  ppsR (STM1348): PEP synthetase regulatory protein
Operon rhiA-rhiB-rhiC
  Site: ATGTGAAACAGGGTTTCAAAA at -126 (score 4.7)
  rhiA (STM4054): predicted rhamnogalacturonide TRAP transporter, substrate-binding subunit
  rhiB (STM4053): predicted rhamnogalacturonide TRAP transporter, small transmembrane subunit
  rhiC (STM4052): predicted rhamnogalacturonide TRAP transporter, large transmembrane subunit
Operon eda
  Site: TATTGGACCGCCGTTTCAAAA at -360 (score 4.5)
  eda (STM1884): 2-dehydro-3-deoxyphosphogluconate aldolase (EC 4.1.2.14)
